VPS39 (vacuolar protein sorting 39 homolog (S. cerevisiae))
Signalling relations curated in SPIKE. Organism: Homo sapiens.

- Interacts with: RPS14 (IP) [PMID 16713569]; SMAD4 [PMID 12941698]; TGFBR2 [PMID 12941698]; TGFBR1 [PMID 12941698]